Automatic matches of the figure's words to Homo sapiens gene names (unchecked): PKD2, PKHD1, PLA2G15, ACSS2, ACCS, PGAP2, ATAD5

Caption: Construction of an acetyl-CoA synthetase gene-disruptant (Δacs) from C. freundii IFO 13545: (a) preparation of a Kmr gene cassette from pKD4 (Frag. 1); (b) amplification of the upstream and downstream regions of the target gene (acs) from the IFO 13545 genome (Frag. 2 and Frag. 3); (c) preparation of a DNA fragment for gene disruption (Frag. 4) from the amplified three fragments; and (d) disruption of the target gene (acs) by homologous recombination using Frag. 4. H1, H2, H3, and H4 indicate specific primers that were used or their sequence regions.
Paper: Biosynthetic Pathway and Genes of Chitin/Chitosan-Like Bioflocculant in the Genus Citrobacter. Masahiro Takeo, et al. Polymers (Basel). 2018 Mar;10(3):237. PMC6414854, F2
Pathway figure: Construction of an acetyl-CoA synthetase gene-disruptant (Δacs) from C
